Pathway figure: Co-expression pattern of the most significantly enriched pathways of differentially expressed genes involved in post-traumatic stress disorder
Paper: Identification of key genes involved in post-traumatic stress disorder: Evidence from bioinformatics analysis. Yao-Yao Bian, et al. World J Psychiatry. 2020 Dec 19;10(12):286-298. PMC7754529, Figure 3
Automatic matches of the figure's words to Homo sapiens gene names (unchecked): MAPT, MAP3K8, NTRK2, MAPK8IP2, DUSP16, DUSP8, DUSP7, TAOK1, STK3, CHUK, TAB2, MRAS, INSR, PTPN5, IKBKG, PLA2G4A, FGF12, NFKB1, PRKCA, KRAS, EGF, PGF, CAMK2B, EGFR, RAB5A, RAF1, GRIN2B, CRKL, TGFA, PTPN11, RASSF5, GNG13, PIK3CA, GAB1, TBK1, SOS1

Caption: Co-expression pattern of the most significantly enriched pathways of differentially expressed genes involved in post-traumatic stress disorder. In the graphic, red cycles as the upregulated genes, green cycles as the downregulated genes, and blue cycles as the signaling pathway.
